Possible Homo sapiens genes, matched automatically to the figure's text: TGFA, EGF, EPOR, EGFR, FLT3, JAK2, PIM1, MTOR
Possible Mus musculus genes, matched automatically to the figure's text: Tgfa, Egf, Epor, Egfr, Flt3, Jak2, Bc1, Mtor

Caption: Mechanism of constitutive activation of STAT5. STAT5 is activated by: (a) increased signalling by cytokines and their receptors (interleukin-15 (IL-15), IL-6, erythropoietin receptor (EpoR), and IL-6 receptor (IL-6R)), receptor tyrosine kinases (RTKs), e.g., epidermal growth factor receptor (EGFR), and Flt3, as well as non-receptor tyrosine kinases (nRTKs), such as Src family kinases (SFKs), JAK2 and Bcr-Abl; (b) downregulation of negative regulators of STAT5 pathway, e.g., SOCS inhibited through IL-23 signalling and PIAS; (c) cross-talk with other signalling pathways, e.g., mammalian target of rapamycin (mTOR) and androgen receptor (AR) pathways; and (d) activating STAT5 mutations and increased STAT5 expression.
Paper: Involvement of STAT5 in Oncogenesis. Clarissa Esmeralda Halim, et al. Biomedicines. 2020 Sep;8(9):316. PMC7555335, F3
Pathway figure: Constitutive activation of STAT5
